Data on one enzyme class from the literature (BRENDA) (part 5 of 7)
Reaction: cleavage of non-polar aliphatic amino-acids at the P1 position, with a preference for Val, Ile and Met. At the P2 and P3 positions, Arg is selected most strongly with a secondary preference for other hydrophilic residues

Source tissue:
- proximal cells, HK-2 cells; Homo sapiens [Cilenti 2005]
- 293 cell; Homo sapiens [Hegde 2002, Martins 2002, Srinivasula 2003]
- anterior horn; Homo sapiens [Kawamoto 2010]
- BA/F3 cell; Mus musculus [Vande Walle 2010]
- blood platelet (platelets contain the pro-apoptotic proteins Omi/HtrA2 and Smac/Diablo, as well as their target, the X-linked inhibitor of apoptosis XIAP); Homo sapiens [Winkler 2013]
- brain; Homo sapiens, Mus musculus, Rattus norvegicus, Drosophila melanogaster [Gray 2000, Martins 2004, Vande Walle 2008, Plun-Favreau 2007, Althaus 2007, Plun-Favreau 2008, Tain 2009, Moisoi 2009, Inagaki 2008, Kieper 2010, Lucotte 2015, Chung 2020]
- brain (cerebral plaques in the brains of patients with Alzheimer´s disease); Homo sapiens [Park 2004]
- brain (from fetus); Homo sapiens [Seong 2004b]
- brain (stem sections and cortical slices from patients with pathologically confirmed idiopathic Parkinson's disease); Homo sapiens [Strauss 2005]
- cardiac myocyte; Homo sapiens [Bhuiyan 2008]
- cerebral cortex; Rattus norvegicus [Inagaki 2008]
- COS-7 cell; Chlorocebus aethiops [Krick 2008]
- EAhy 926 cell; Homo sapiens [Liu 2010]
- embryo; Rattus norvegicus [Inagaki 2008]
- embryonic fibroblast cell line; Mus musculus [Hartkamp 2010]
- embryonic stem cell; Mus musculus [Martins 2004]
- endometrioma cell; Homo sapiens [Narkiewicz 2009]
- endothelial cell; Homo sapiens [Liu 2010]
- eye; Drosophila melanogaster [Yun 2008]
- eye (eye disc); Drosophila melanogaster [Khan 2008]
- fibroblast; Homo sapiens [McCormick 2008]
- gill; Penaeus monodon [Suwannaboon 2013]
- HCMEC/D3 cell; Homo sapiens [Hu 2019]
- HCT-116 cell; Homo sapiens [Marabese 2008, Hammer 2022]
- heart; Homo sapiens, Mus musculus [Gray 2000, Liu 2005a, Bhuiyan 2008]
- heart (neonatal ventricular cardiomyocytes); Rattus norvegicus [Liu 2005a]
- HEK-293 cell; Homo sapiens [Cilenti 2005, Murwantoko 2004, Strauss 2005, Gupta 2004, Trencia 2004, Han 2008]
- HEK-293T cell; Homo sapiens [Suzuki 2001, Kuninaka 2007, Han 2008, Krick 2008]
- HeLa cell; Homo sapiens [Hegde 2002, Gupta 2004, Trencia 2004, Vande Walle 2008, McCormick 2008, Chien 2010]
- HeLa cell (full length Omi present in mitochondria and nucleus); Homo sapiens [Kuninaka 2007]
- HeLa cell (human cervical carcinoma); Homo sapiens [Suzuki 2004]
- HL-60 cell; Homo sapiens [Faccio 2000]
- JURKAT cell; Homo sapiens [Hegde 2002]
- K-562 cell; Homo sapiens [Faccio 2000, Hartkamp 2010]
- kidney; Mesocricetus auratus, Mus musculus [Zurawa-Janicka 2008, Krick 2008]
- kidney (embryonic kindey 293 cells); Homo sapiens [Nam 2006]
- kidney (from embryos); Homo sapiens [Trencia 2004]
- kidney (from human embryos); Homo sapiens [Cilenti 2005, Suzuki 2004, Strauss 2005]
- kidney (from the cortices); Mus musculus [Cilenti 2005]
- L-929 cell; Mus musculus [Kuninaka 2007]
- lung adenocarcinoma cell line (human lung epithelial adenocarcinoma cell A549); Homo sapiens [Wang 2009]
- lymphocyte; Mus musculus [Chao 2008]
- MCF-7 cell; Homo sapiens [Hegde 2002, Ma 2007]
- MEF cell; Mus musculus [Martins 2004, Plun-Favreau 2007, Kuninaka 2007, Moisoi 2009, Kieper 2010, Park 2011]
- muscle; Penaeus monodon [Suwannaboon 2013]
- myocardium; Mus musculus [Liu 2005a]
- NCI-H1299 cell; Homo sapiens [Hartkamp 2010]
- NCI-H1299 cell (human non-small-cell lung carcinoma cell line); Homo sapiens [Marabese 2008]
- NCI-H460 cell; Homo sapiens [Hammer 2022]
- Neuro-2a cell; Mus musculus [Moisoi 2009]
- neuroblastoma cell; Homo sapiens [Strauss 2005]
- neuron; Mus musculus, Rattus norvegicus, Drosophila melanogaster [Vande Walle 2008, Althaus 2007, Tain 2009, Moisoi 2009, Chao 2008]
- neuron (increased interaction between HtrA2 and vimentin in human primary neurons upon stress stimuli); Homo sapiens [Lucotte 2015]
- neuron (primary neurons); Mus musculus [Martins 2004]
- neuron (striatal neuron); Mus musculus, Homo sapiens, Rattus norvegicus [Inagaki 2008]
- neutrophil (from the peripheral blood of healthy donors); Homo sapiens [Blink 2004]
- NIH-3T3 cell; Mus musculus [Sosna 2013]
- OV2008 cell; Homo sapiens [Yang 2007]
- ovary; Homo sapiens [Narkiewicz 2008]
- ovary cancer cell (benign tumor, borderline tumor, cancer, Krukenberg tumor); Homo sapiens [Narkiewicz 2008]
- OVCAR-3 cell; Homo sapiens [Yang 2007]
- pancreas; Homo sapiens [Faccio 2000]
- placenta; Homo sapiens [Faccio 2000]
- proximal tubule; Mus musculus [Cilenti 2005]
- retina; Sus scrofa [Schmelter 2021]
- SH-SY5Y cell; Homo sapiens [Strauss 2005, Plun-Favreau 2007, Luo 2012, Lucotte 2015]
- skeletal muscle; Homo sapiens [Gray 2000]
- spinal cord; Homo sapiens [Kawamoto 2010]
- SW-480 cell; Homo sapiens [Faccio 2000]
- testis; Drosophila melanogaster [Tain 2009]
- thalamus; Mus musculus [Martins 2004]
- thorax; Drosophila melanogaster [Tain 2009]
- thymocyte; Mus musculus [Martins 2004]
- U2-OS cell; Homo sapiens [Hartkamp 2010]

Post-translational modification:
- phosphoprotein; Drosophila melanogaster [Khan 2008, Tain 2009, Yun 2008]
- phosphoprotein (Ser142 and Ser400); Homo sapiens [Plun-Favreau 2008]
- proteolytic modification (133 N-terminal amino acids of the precursor protein are cleaved off); Homo sapiens [Suzuki 2001]
- proteolytic modification (first 133 amino acids are removed by autoproteolysis); Homo sapiens [Martins 2002]
- proteolytic modification (precursor protein is processed to yield an active protase); Mammalia [Verhagen 2002]
- ubiquitination; Drosophila melanogaster [Khan 2008]

Variants:
- HtrA2 knockout MEFs, no endogenous PINK1. Show decreased mitochondrial membrane potential; Mus musculus [Plun-Favreau 2007]
- HtrA2 knockout mice with general decrease in organ size and neurological abnormalities, deletion of HtrA2 results in a mitochondrial dysfunction, death of these mice ca. 30 days after birth; Mus musculus [Martins 2004]
- a PDZ domain deletion mutant at 37°C shows 2.0fold higher cleavage activity assayed with beta-casein than wild-type; Homo sapiens [Jarzab 2016]
- a variant lacking the N-terminal domain forms stable trimers while both the catalytic domain alone and the short natural isoform are monomeric. The protease domain with the PDZ domain removed and an N-terminally truncated short natural isoform are fully active at a wide range of temperatures and their substrate affinity is not impaired; Homo sapiens [Glaza 2015]
- deletion mutant of the PDZ domain shows a catalytic efficiency 5.5fold less than intact trimeric HtrA2 and the apparent Km and co-operativity are also reduced. Deletion of the PDZ domain possibly affects the initial substrate binding process, allosteric modulation and cleavage, thereby leading to a decrease in co-operativity and catalytic efficiency; Homo sapiens [Singh 2014]
- mature protein can be stably expressed as thioredoxin fusion protein; Penaeus monodon [Suwannaboon 2013]
- mutant comprising N-terminal and serine protease domains, residues 1210, displays about 20% of wild-type catalytic efficiency; Homo sapiens [Bejugam 2013]
- mutations in the genes encoding HtrA proteins correlate with Parkinsons disease. Lower HtrA2/Omi phosphorylation levels in brains of patients with Parkinsons disease carrying mutations in PINK1; Homo sapiens [Vande Walle 2008]
- mutations in the genes encoding HtrA proteins correlate with perinatal lethality in mice; Mus musculus [Vande Walle 2008]
- rs2231248, rs2241027 and rs2241028, HtrA2 variants; Homo sapiens [Simon-Sanchez 2008]
- the activity to delay the aggreagtion is significantly enhanced when the PDZ domain is removed suggesting an inhibitory role for this domain on the activity; Homo sapiens [Kooistra 2009]
- truncated mutant lacking the putative mitochondrial localization motif in the first 33 amino acid residues shows distribution throughout the cell with no obvious concentration in the mitochondria; Homo sapiens [Martins 2002]
- A141S (HtrA2 variant); Homo sapiens [Simon-Sanchez 2008]
- A141S (affects the enzymatic activity of the protease, associated with the development of Parkinsons disease); Homo sapiens [Vande Walle 2008]
- A141S (missense mutation, mutation within the PDZ domain); Homo sapiens [Bogaerts 2008]
- A141S (mutation in HtrA2 identified in patients with Parkinson's disease); Homo sapiens [Plun-Favreau 2007]
- A141S (polymorphism associated with Parkinsons disease); Homo sapiens [Plun-Favreau 2008]
- A144G (mutation reduces ability to promote cell death, weak interaction with XIAP); Mammalia [Verhagen 2002]
- A147I (increased affinity for the BIR3 domain of XIAP); Mammalia [Verhagen 2002]
- A227S (HtrA2 variant); Homo sapiens [Simon-Sanchez 2008]
- E292A (residue involved in most of the peptide interactions, about 30% of wild-type catalytic efficiency); Homo sapiens [Bejugam 2013]
- E296A (residue involved in most of the peptide interactions, about 90% of wild-type catalytic efficiency); Homo sapiens [Bejugam 2013]
- E425L (variant has an increased activity, especially at lower temperatures (25-30°C) and the highest affinity for the substrate and catalytic efficiency among all studied variants); Homo sapiens [Jarzab 2016]
- F131A (the mutant shows strongly decreased catalytyic efficiency in the presence of activator peptide BIR2 compared to the wild type enzyme); Homo sapiens [Parui 2022]
- F149D (comparable level of binding to XIAP as the wild type-enzyme); Mammalia [Li 2002]
- F16D (residue involved in most of the peptide interactions, almost complete loss of catalytic activity); Homo sapiens [Bejugam 2013]
- F172V (HtrA2 variant); Homo sapiens [Simon-Sanchez 2008]
- F303W (mutation does not cause significant destabilizing or stabilizing effects on the thermal denaturation); Homo sapiens [Zurawa-Janicka 2013]
- F331W (mutation in proease domain, mutation does not cause significant destabilizing or stabilizing effects on the thermal denaturation); Homo sapiens [Zurawa-Janicka 2013]
- F331Y (inactive); Homo sapiens [Zurawa-Janicka 2013]
- G230A (residue involved in most of the peptide interactions, about 12% of wild-type catalytic efficiency); Homo sapiens [Bejugam 2013]
- G363S (Drosophila Omi mutant analogous to human Omi/HtrA2 mutation G399S); Drosophila melanogaster [Yun 2008]
- G399S (HtrA2 variant); Homo sapiens [Simon-Sanchez 2008]
- G399S (affects the enzymatic activity of the protease, associated with the development of Parkinsons disease); Homo sapiens [Vande Walle 2008]
- G399S (heterozygous mutation identified in Parkinsons disease patients); Homo sapiens [Plun-Favreau 2008]
- G399S (missense mutation, mutation within the PDZ domain); Homo sapiens [Bogaerts 2008]
- G399S (mutation in HtrA2 identified in patients with Parkinson's disease, ability of p38gamma to phosphorylate the peptide is decreased); Homo sapiens [Plun-Favreau 2007]
- HtrA2_350-458 (mutant, PDZ domain, no interaction with Hax1); Mus musculus [Chao 2008]
- HtrA2DELTA1 (deletion mutant, the P-element G4907 is excised to produce a deletion of 1037 bp); Drosophila melanogaster [Tain 2009]
- HtrA2DELTA134-349 (mutant, deletion of protease domain, no interaction with Hax1); Mus musculus [Chao 2008]
- HtrA2DELTAMTS (mutant, deletion of MTS domain, weaker interaction with Hax1 detected); Mus musculus [Chao 2008]
- HtrA2DELTAMTS-PDZ (mutant, deletion of MTS and PDZ domain, weaker interaction with Hax1 detected); Mus musculus [Chao 2008]
- HtrA2DELTAPDZ (mutant, deletion of PDZ domain, strong interaction with Hax1 detected); Mus musculus [Chao 2008]
- HtrA2S306A (inactive mutant); Mus musculus [Chao 2008]
- I329N (inactive); Homo sapiens [Zurawa-Janicka 2013]
- I373N (mutant shows a significant loss of cooperativity); Homo sapiens [Jarzab 2016]
- L118L (HtrA2 variant); Homo sapiens [Simon-Sanchez 2008]
- L286V (Alzheimer mutant presenilin-1); Homo sapiens [Gupta 2004]
- L367L (HtrA2 variant); Homo sapiens [Simon-Sanchez 2008]
- L367W (mutation does not cause significant destabilizing or stabilizing effects on the thermal denaturation); Homo sapiens [Zurawa-Janicka 2013]
- L377W (mutation in PDZ domain, mutation does not cause significant destabilizing or stabilizing effects on the thermal denaturation); Homo sapiens [Zurawa-Janicka 2013]
- M146V (Alzheimer mutant presenilin-1); Homo sapiens [Gupta 2004]
- N216A/S219A (residues involved in most of the peptide interactions, about 33% of wild-type catalytic efficiency); Homo sapiens [Bejugam 2013]
- P128L (HtrA2 variant); Homo sapiens [Simon-Sanchez 2008]
- P148A (the mutant shows strongly increased catalytyic efficiency in the presence of activator peptide BIR2 compared to the wild type enzyme); Homo sapiens [Parui 2022]
- R147A (inactive); Homo sapiens [Parui 2022]
- R209R (HtrA2 variant); Homo sapiens [Simon-Sanchez 2008]
- R262A (completely abolishes proteolytic activation); Bacteria [Meltzer 2008]
- R280A (inactive); Homo sapiens [Wagh 2018]
- R280A/S276C (inactive); Homo sapiens [Wagh 2018]
- R337L (mutant has an increased activity at all temperatures tested, higher affinity for the substrate and a higher turnover rate); Homo sapiens [Jarzab 2016]
- R404W (mutation within the PDZ domain, inactive protein); Homo sapiens [Bogaerts 2008]
- R432L (mutation in PDZ domain, significant increase in activity); Homo sapiens [Zurawa-Janicka 2013]
- R432L (variant has an increased activity with beta-casein and the peptide Ala(7-methoxycoumarin-4-acetic acid)-IRRVSYSF-(5-amido-2-nitro benzoic acid) at various temperatures); Homo sapiens [Jarzab 2016]
- S142A (considerably less phosphorylated by p38gamma in vitro. Markedly lower protease activity than its acidic counterpart); Homo sapiens [Plun-Favreau 2007]
- S142D (phospho-mimetic HtrA2-mutant, increases the basal ability of HtrA2 to cleave a fluorogenic substrate peptide by about 2fold); Homo sapiens [Plun-Favreau 2007]
- S142D (recombinant HtrA2 mutant, produced to determine whether HtrA2 phosphorylation affects its proteolytic activity); Homo sapiens [Plun-Favreau 2008]
- S173A (inactive); Homo sapiens [Parui 2022]
- S174A (catalytically inactive mutant); Homo sapiens [Natu 2024]
- S212A (mutant with abolished HtrA2/Omi phosphorylation by Akt. It retains its serine protease activity and induces more apoptosis as compared with wild-type HtrA2/Omi); Homo sapiens [Yang 2007]
- S212D (mutant mimicking phosphorylation. It has lost the protease activity and fails to induce programmed cell death); Homo sapiens [Yang 2007]
- S236C (Drosophila Omi mutant analogous to human Omi/HtrA2 mutation S276C); Drosophila melanogaster [Yun 2008]
- S266A (Drosophila Omi mutant analogous to human Omi/HtrA2 mutation S306A); Drosophila melanogaster [Yun 2008]
- S276C (HtrA2/Omi appears to be correctly processed in cells derived from Mnd2 mice (motor neuron degeneration 2), which are homozygous for a naturally occurring Ser276Cys mutation in the HtrA2/Omi protease domain that greatly reduces its catalytic activity. Mnd2 mice display Parkinsonian phenotype, fail to gain weight, and organs such as the heart, thymus and spleen are dramatically smaller when compared to wild-type littermates. Reduced body weight and progressive loss of neurons in the striatum of the basal ganglia are also evident in mice with a targeted deletion of the HtrA2/Omi gene. HtrA2/Omi-/- mice display a lack of coordination, decreased mobility and tremor); Mus musculus [Vande Walle 2008]
- S276C (deletion of the PDZ domain of Omi/HtrA2); Homo sapiens [Gupta 2004]
- S276C (inactive. Mutation does not affect the oligomeric properties and maintains proper hydrogen bonding distances in the active-site triad residues); Homo sapiens [Wagh 2018]
- S276C (loss of protease activity, maturation and IAP-binding activity are not affected); Mus musculus [Jones 2003]
- S276C (motor neuron degeneration (mnd2) mice. Level of cleavage product C161 is remarkably decreased in mnd2 mice in which the serine protease activity of HtrA2 is greatly reduced); Mus musculus [Park 2006]
- S276C (protease-defective mutant); Mus musculus [Li 2010]
- S306A (catalytic site mutant); Homo sapiens [McCormick 2008]
- S306A (catalytically inactive); Homo sapiens [Ma 2007]
- S306A (catalytically inactive Omi/HtrA2); Homo sapiens [Gupta 2004]
- S306A (catalytically inactive mutant); Mus musculus [Vande Walle 2010]
- S306A (comparable level of binding to XIAP as the wild type-enzyme); Mammalia [Li 2002]
- S306A (endoproteolytic activity abolished); Homo sapiens [Seong 2004a]
- S306A (enzymatically inactive, remains uncleaved); Homo sapiens [Vande Walle 2008]
- S306A (inactive, has no effect on the abundance of WTS); synthetic construct [Kuninaka 2007]
- S306A (localization is similar to wild-type); Homo sapiens [Martins 2002]
- S306A (mutant is able to promote procaspase-3 activation); Homo sapiens [Hegde 2002]
- S306A (mutant lacks proteolytic activity); Homo sapiens [Hartkamp 2010]
- S306A (mutant shows abolished protease activity); Drosophila melanogaster, Mus musculus, Homo sapiens [Kieper 2010]
- S306A (mutant with abolished autoproteolysis); Homo sapiens [Gray 2000]
- S306A (mutation reduces ability to promote cell death); Mammalia [Verhagen 2002]
- S306A (presence of a serine residue in position 306 favors an inactive conformation of H198, thereby perturbing the geometry of the active site); Homo sapiens [Merski 2017]
- S306A (protease dead mutant); Mus musculus [Kieper 2010]
- S306A (protease-inactive mutant); Mus musculus [Park 2011]
- S306A (proteolytic activity is abolished); Homo sapiens [Park 2006]
- S306A (proteolytically inactive mutant); Homo sapiens [Marabese 2008]
- S306A/A144G (complete loss of proapoptotic activity); Mammalia [Verhagen 2002]
- S364A (Drosophila Omi mutant analogous to human Omi/HtrA2 mutation S400A); Drosophila melanogaster [Yun 2008]
- S400A (considerably less phosphorylated by p38gamma in vitro. Markedly lower protease activity than its acidic counterpart); Homo sapiens [Plun-Favreau 2007]
- S400D (phospho-mimetic HtrA2-mutant, increases the basal ability of HtrA2 to cleave a fluorogenic substrate peptide by about 3fold); Homo sapiens [Plun-Favreau 2007]
- S400D (recombinant HtrA2 mutant, produced to determine whether HtrA2 phosphorylation affects its proteolytic activity); Homo sapiens [Plun-Favreau 2008]
- V109V (HtrA2 variant); Homo sapiens [Simon-Sanchez 2008]

Enzyme: EC 3.4.21.108: HtrA2 peptidase.

References:
[Gray 2000] Gray, C.W.; Ward, R.V.; Karran, E.; Turconi, S.; Rowles, A.; Viglienghi, D.; Southan, C.; Barton, A.; Fantom, K.G.; West, A.; Savopoulos, J.; Hassan, N.J.; Clinkenbeard, H.; Hanning, C.; Amegadzie, B.; Davis, J.B.; Dingwall, C.; Livi, G.P.; Creasy, C.L. Characterization of human HtrA2, a novel serine protease involved in the mammalian cellular stress response (2000), Eur. J. Biochem., 267, 5699-5710.
[Faccio 2000] Faccio, L.; Fusco, C.; Chen, A.; Martinotti, S.; Bonventre, J.V.; Zervos, A.S. Characterization of a novel human serine protease that has extensive homology to bacterial heat shock endoprotease HtrA and is regulated by kidney ischemia (2000), J. Biol. Chem., 275, 2581-2588.
[Hegde 2002] Hegde, R.; Srinivasula, S.M.; Zhang, Z.; Wassell, R.; Mukattash, R.; Cilenti, L.; DuBois, G.; Lazebnik, Y.; Zervos, A.S.; Fernandes-Alnemri, T.; Alnemri, E.S. Identification of Omi/HtrA2 as a mitochondrial apoptotic serine protease that disrupts inhibitor of apoptosis protein-caspase interaction (2002), J. Biol. Chem., 277, 432-438.
[Martins 2002] Martins, L.M.; Iaccarino, I.; Tenev, T.; Gschmeissner, S.; Totty, N.F.; Lemoine, N.R.; Savopoulos, J.; Gray, C.W.; Creasy, C.L.; Dingwall, C.; Downward, J. The serine protease Omi/HtrA2 regulates apoptosis by binding XIAP through a reaper-like motif (2002), J. Biol. Chem., 277, 439-444.
[Verhagen 2002] Verhagen, A.M.; Silke, J.; Ekert, P.G.; Pakusch, M.; Kaufmann, H.; Connolly, L.M.; Day, C.L.; Tikoo, A.; Burke, R.; Wrobel, C.; Moritz, R.L.; Simpson, R.J.; Vaux, D.L. HtrA2 promotes cell death through its serine protease activity and its ability to antagonize inhibitor of apoptosis proteins (2002), J. Biol. Chem., 277, 445-454.
[Srinivasula 2003] Srinivasula, S.M.; Gupta, S.; Datta, P.; Zhang, Z.; Hegde, R.; Cheong, N.; Fernandes-Alnemri, T.; Alnemri, E.S. Inhibitor of apoptosis proteins are substrates for the mitochondrial serine protease Omi/HtrA2 (2003), J. Biol. Chem., 278, 31469-31472.
[Suzuki 2001] Suzuki, Y.; Imai, Y.; Nakayama, H.; Takahashi, K.; Takio, K.; Takahashi, R. A serine protease, HtrA2, is released from the mitochondria and interacts with XIAP, inducing cell death (2001), Mol. Cell, 8, 613-621.
[Li 2002] Li, W.; Srinivasula, S.M.; Chai, J.; Li, P.; Wu, J.W.; Zhang, Z.; Alnemri, E.S.; Shi, Y. Structural insights into the pro-apoptotic function of mitochondrial serine protease HtrA2/Omi (2002), Nat. Struct. Biol., 9, 436-441.
[Jones 2003] Jones, J.M.; Datta, P.; Srinivasula, S.M.; Ji, W.; Gupta, S.; Zhang, Z.; Davies, E.; Hajnoczky, G.; Saunders, T.L.; Van Keuren, M.L.; Fernandes-Alnemri, T.; Meisler, M.H.; Alnemri, E.S. Loss of Omi mitochondrial protease activity causes the neuromuscular disorder of mnd2 mutant mice (2003), Nature, 425, 721-727.
[Cilenti 2005] Cilenti, L.; Kyrizis, G.A.; Soundarapandian, M.M.; Stratico, V.; Yerkes, A.; Park, K.M.; Sheridan, A.M.; Alnemri, E.S.; Bonventre, J.V.; Zervos, A.S. Omi/HtrA2 protease mediates cisplatin-induced cell death in renal cells (2005), Am. J. Physiol. Renal Physiol., 288, F371-F379.
[Murwantoko 2004] Murwantoko, C.; Yano, M.; Ueta, Y.; Murasaki, A.; Kanda, H.; Oka, C.; Kawaichi, M. Binding of proteins to the PDZ domain regulates proteolytic activity of HtrA1 serine protease (2004), Biochem. J., 381, 895-904.
[Suzuki 2004] Suzuki, Y.; Takahashi-Niki, K.; Akagi, T.; Hashikawa, T.; Takahashi, R. Mitochondrial protease Omi/HtrA2 enhances caspase activation through multiple pathways (2004), Cell Death Differ., 11, 208-216.
[Blink 2004] Blink, E.; Maianski, N.A.; Alnemri, E.S.; Zervos, A.S.; Roos, D.; Kuijpers, T.W. Intramitochondrial serine protease activity of Omi/HtrA2 is required for caspase-independent cell death of human neutrophils (2004), Cell Death Differ., 11, 937-939.
[Liu 2005a] Liu, H.R.; Gao, E.; Hu, A.; Tao, L.; Qu, Y.; Most, P.; Koch, W.J.; Christopher, T.A.; Lopez, B.L.; Alnemri, E.S.; Zervos, A.S.; Ma, X.L. Role of Omi/HtrA2 in apoptotic cell death after myocardial ischemia and reperfusion (2005), Circulation, 111, 90-96.
[Nam 2006] Nam, M.K.; Seong, Y.M.; Park, H.J.; Choi, J.Y.; Kang, S.; Rhim, H. The homotrimeric structure of HtrA2 is indispensable for executing its serine protease activity (2006), Exp. Mol. Med., 38, 26-43.
[Strauss 2005] Strauss, K.M.; Martins, L.M.; Plun-Favreau, H.; Marx, F.P.; Kautzmann, S.; Berg, D.; Gasser, T.; Wszolek, Z.; Mueller, T.; Bornemann, A.; Wolburg, H.; Downward, J.; Riess, O.; Schulz, J.B.; Krueger, R. Loss of function mutations in the gene encoding Omi/HtrA2 in Parkinson's disease (2005), Hum. Mol. Genet., 14, 2099-2111.
[Seong 2004a] Seong, Y.M.; Choi, J.Y.; Park, H.J.; Kim, K.J.; Ahn, S.G.; Seong, G.H.; Kim, I.K.; Kang, S.; Rhim, H. Autocatalytic processing of HtrA2/Omi is essential for induction of caspase-dependent cell death through antagonizing XIAP (2004), J. Biol. Chem., 279, 37588-37596.
[Gupta 2004] Gupta, S.; Singh, R.; Datta, P.; Zhang, Z.; Orr, C.; Lu, Z.; Dubois, G.; Zervos, A.S.; Meisler, M.H.; Srinivasula, S.M.; Fernandes-Alnemri, T.; Alnemri, E.S. The C-terminal tail of presenelin regulates Omi/HtrA2 protease activity (2004), J. Biol. Chem., 279, 45844-45854.
[Trencia 2004] Trencia, A.; Fiory, F.; Maitan, M.A.; Vito, P.; Barbagallo, A.P.; Perfetti, A.; Miele, C.; Ungaro, P.; Oriente, F.; Cilenti, L.; Zervos, A.S.; Formisano, P.; Beguinot, F. Omi/HtrA2 promotes cell death by binding and degrading the anti-apoptotic protein ped/pea-15 (2004), J. Biol. Chem., 279, 46566-46572.
[Martins 2004] Martins, L.M.; Morrison, A.; Klupsch, K.; Fedele, V.; Moisoi, N.; Teismann, P.; Abuin, A.; Grau, E.; Geppert, M.; Livi, G.P.; Creasy, C.L.; Martin, A.; Hargreaves, I.; Heales, S.J.; Okada, H.; Brandner, S.; Schulz, J.B.; Mak, T.; Downward, J. Neuroprotective role of the Reaper-related serine protease HtrA2/Omi revealed by targeted deletion in mice (2004), Mol. Cell. Biol., 24, 9848-9862.
[Park 2004] Park, H.J.; Seong, Y.M.; Choi, J.Y.; Kang, S.; Rhim, H. Alzheimer's disease-associated amyloid beta interacts with the human serine protease HtrA2/Omi (2004), Neurosci. Lett., 357, 63-67.
[Seong 2004b] Seong, Y.M.; Park, H.J.; Seong, G.H.; Choi, J.Y.; Yoon, S.J.; Min, B.R.; Kang, S.; Rhim, H. N-terminal truncation circumvents proteolytic degradation of the human HtrA2/Omi serine protease in Escherichia coli: rapid purification of a proteolytically active HtrA2/Omi (2004), Protein Expr. Purif., 33, 200-208.
[Meltzer 2008] Meltzer, M.; Hasenbein, S.; Hauske, P.; Kucz, N.; Merdanovic, M.; Grau, S.; Beil, A.; Jones, D.; Krojer, T.; Clausen, T.; Ehrmann, M.; Kaiser, M. Allosteric activation of HtrA protease DegP by stress signals during bacterial protein quality control (2008), Angew. Chem. Int. Ed. Engl., 47, 1332-1334.
[Vande Walle 2008] Vande Walle, L.; Lamkanfi, M.; Vandenabeele, P. The mitochondrial serine protease HtrA2/Omi: an overview (2008), Cell Death Differ., 15, 453-460.
[Park 2006] Park, H.J.; Kim, S.S.; Seong, Y.M.; Kim, K.H.; Goo, H.G.; Yoon, E.J.; Min, d.o..S.; Kang, S.; Rhim, H. Beta-amyloid precursor protein is a direct cleavage target of HtrA2 serine protease. Implications for the physiological function of HtrA2 in the mitochondria (2006), J. Biol. Chem., 281, 34277-34287.
[Yang 2007] Yang, L.; Sun, M.; Sun, X.M.; Cheng, G.Z.; Nicosia, S.V.; Cheng, J.Q. Akt attenuation of the serine protease activity of HtrA2/Omi through phosphorylation of serine 212 (2007), J. Biol. Chem., 282, 10981-10987.
[Plun-Favreau 2007] Plun-Favreau, H.; Klupsch, K.; Moisoi, N.; Gandhi, S.; Kjaer, S.; Frith, D.; Harvey, K.; Deas, E.; Harvey, R.J.; McDonald, N.; Wood, N.W.; Martins, L.M.; Downward, J. The mitochondrial protease HtrA2 is regulated by Parkinsons disease-associated kinase PINK1 (2007), Nat. Cell Biol., 9, 1243-1252.
[Althaus 2007] Althaus, J.; Siegelin, M.D.; Dehghani, F.; Cilenti, L.; Zervos, A.S.; Rami, A. The serine protease Omi/HtrA2 is involved in XIAP cleavage and in neuronal cell death following focal cerebral ischemia/reperfusion (2007), Neurochem. Int., 50, 172-180.
[Kuninaka 2007] Kuninaka, S.; Iida, S.I.; Hara, T.; Nomura, M.; Naoe, H.; Morisaki, T.; Nitta, M.; Arima, Y.; Mimori, T.; Yonehara, S.; Saya, H. Serine protease Omi/HtrA2 targets WARTS kinase to control cell proliferation (2007), Oncogene, 26, 2395-2406.
[Ma 2007] Ma, X.; Kalakonda, S.; Srinivasula, S.M.; Reddy, S.P.; Platanias, L.C.; Kalvakolanu, D.V. GRIM-19 associates with the serine protease HtrA2 for promoting cell death (2007), Oncogene, 26, 4842-4849.
[Zurawa-Janicka 2008] Zurawa-Janicka, D.; Kobiela, J.; Stefaniak, T.; Wozniak, A.; Narkiewicz, J.; Wozniak, M.; Limon, J.; Lipinska, B. Changes in expression of serine proteases HtrA1 and HtrA2 during estrogen-induced oxidative stress and nephrocarcinogenesis in male Syrian hamster (2008), Acta Biochim. Pol., 55, 9-19.
[Plun-Favreau 2008] Plun-Favreau, H.; Gandhi, S.; Wood-Kaczmar, A.; Deas, E.; Yao, Z.; Wood, N.W. What have PINK1 and HtrA2 genes told us about the role of mitochondria in Parkinsons disease? (2008), Ann. N. Y. Acad. Sci., 1147, 30-36.
[Bhuiyan 2008] Bhuiyan, M.S.; Fukunaga, K. Activation of HtrA2, a mitochondrial serine protease mediates apoptosis: current knowledge on HtrA2 mediated myocardial ischemia/reperfusion injury (2008), Cardiovasc. ther., 26, 224-232.
[Khan 2008] Khan, F.S.; Fujioka, M.; Datta, P.; Fernandes-Alnemri, T.; Jaynes, J.B.; Alnemri, E.S. The interaction of DIAP1 with dOmi/HtrA2 regulates cell death in Drosophila (2008), Cell Death Differ., 15, 1073-1083.
[Marabese 2008] Marabese, M.; Mazzoletti, M.; Vikhanskaya, F.; Broggini, M. HtrA2 enhances the apoptotic functions of p73 on bax (2008), Cell Death Differ., 15, 849-858.
[Tain 2009] Tain, L.S.; Chowdhury, R.B.; Tao, R.N.; Plun-Favreau, H.; Moisoi, N.; Martins, L.M.; Downward, J.; Whitworth, A.J.; Tapon, N. Drosophila HtrA2 is dispensable for apoptosis but acts downstream of PINK1 independently from Parkin (2009), Cell Death Differ., 16, 1118-1125.
[Moisoi 2009] Moisoi, N.; Klupsch, K.; Fedele, V.; East, P.; Sharma, S.; Renton, A.; Plun-Favreau, H.; Edwards, R.E.; Teismann, P.; Esposti, M.D.; Morrison, A.D.; Wood, N.W.; Downward, J.; Martins, L.M. Mitochondrial dysfunction triggered by loss of HtrA2 results in the activation of a brain-specific transcriptional stress response (2009), Cell Death Differ., 16, 449-464.
[Narkiewicz 2008] Narkiewicz, J.; Klasa-Mazurkiewicz, D.; Zurawa-Janicka, D.; Skorko-Glonek, J.; Emerich, J.; Lipinska, B. Changes in mRNA and protein levels of human HtrA1, HtrA2 and HtrA3 in ovarian cancer (2008), Clin. Biochem., 41, 561-569.
[Inagaki 2008] Inagaki, R.; Tagawa, K.; Qi, M.L.; Enokido, Y.; Ito, H.; Tamura, T.; Shimizu, S.; Oyanagi, K.; Arai, N.; Kanazawa, I.; Wanker, E.E.; Okazawa, H. Omi /HtrA2 is relevant to the selective vulnerability of striatal neurons in Huntingtons disease (2008), Eur. J. Neurosci., 28, 30-40.
[Simon-Sanchez 2008] Simon-Sanchez, J.; Singleton, A.B. Sequencing analysis of OMI/HTRA2 shows previously reported pathogenic mutations in neurologically normal controls (2008), Hum. Mol. Genet., 17, 1988-1993.
[Bogaerts 2008] Bogaerts, V.; Nuytemans, K.; Reumers, J.; Pals, P.; Engelborghs, S.; Pickut, B.; Corsmit, E.; Peeters, K.; Schymkowitz, J.; De Deyn, P.P.; Cras, P.; Rousseau, F.; Theuns, J.; Van Broeckhoven, C. Genetic variability in the mitochondrial serine protease HTRA2 contributes to risk for Parkinson disease (2008), Hum. Mutat., 29, 832-840.
[Han 2008] Han, C.; Nam, M.K.; Park, H.J.; Seong, Y.M.; Kang, S.; Rhim, H. Tunicamycin-induced ER stress upregulates the expression of mitochondrial HtrA2 and promotes apoptosis through the cytosolic release of HtrA2 (2008), J. Microbiol. Biotechnol., 18, 1197-1202.
[Yun 2008] Yun, J.; Cao, J.H.; Dodson, M.W.; Clark, I.E.; Kapahi, P.; Chowdhury, R.B.; Guo, M. Loss-of-function analysis suggests that Omi/HtrA2 is not an essential component of the PINK1/PARKIN pathway in vivo (2008), J. Neurosci., 28, 14500-14510.
[Chao 2008] Chao, J.R.; Parganas, E.; Boyd, K.; Hong, C.Y.; Opferman, J.T.; Ihle, J.N. Hax1-mediated processing of HtrA2 by Parl allows survival of lymphocytes and neurons (2008), Nature, 452, 98-102.
[McCormick 2008] McCormick, A.L.; Roback, L.; Mocarski, E.S. HtrA2/Omi terminates cytomegalovirus infection and is controlled by the viral mitochondrial inhibitor of apoptosis (vMIA) (2008), PLoS Pathog., 4, e1000063.
[Krick 2008] Krick, S.; Shi, S.; Ju, W.; Faul, C.; Tsai, S.Y.; Mundel, P.; Boettinger, E.P. Mpv17l protects against mitochondrial oxidative stress and apoptosis by activation of Omi/HtrA2 protease (2008), Proc. Natl. Acad. Sci. USA, 105, 14106-14111.
[Kieper 2010] Kieper, N.; Holmstroem, K.M.; Ciceri, D.; Fiesel, F.C.; Wolburg, H.; Ziviani, E.; Whitworth, A.J.; Martins, L.M.; Kahle, P.J.; Krueger, R. Modulation of mitochondrial function and morphology by interaction of Omi/HtrA2 with the mitochondrial fusion factor OPA1 (2010), Exp. Cell Res., 316, 1213-1224.
[Kooistra 2009] Kooistra, J.; Milojevic, J.; Melacini, G.; Ortega, J. A new function of human HtrA2 as an amyloid-beta oligomerization inhibitor (2009), J. Alzheimers Dis., 17, 281-294.
[Wang 2009] Wang, C.Y.; Lin, Y.S.; Su, W.C.; Chen, C.L.; Lin, C.F. Glycogen synthase kinase-3 and Omi/HtrA2 induce annexin A2 cleavage followed by cell cycle inhibition and apoptosis (2009), Mol. Biol. Cell, 20, 4153-4161.
[Hartkamp 2010] Hartkamp, J.; Carpenter, B.; Roberts, S.G. The Wilms tumor suppressor protein WT1 is processed by the serine protease HtrA2/Omi (2010), Mol. Cell, 37, 159-171.
[Kawamoto 2010] Kawamoto, Y.; Ito, H.; Kobayashi, Y.; Suzuki, Y.; Akiguchi, I.; Fujimura, H.; Sakoda, S.; Kusaka, H.; Hirano, A.; Takahashi, R. HtrA2/Omi-immunoreactive intraneuronal inclusions in the anterior horn of patients with sporadic and SOD1 mutant amyotrophic lateral sclerosis (2010), Neuropathol. Appl. Neurobiol., 36, 331-344.
[Narkiewicz 2009] Narkiewicz, J.; Lapinska-Szumczyk, S.; Zurawa-Janicka, D.; Skorko-Glonek, J.; Emerich, J.; Lipinska, B. Expression of human HtrA1, HtrA2, HtrA3 and TGF-beta1 genes in primary endometrial cancer (2009), Oncol. Rep., 21, 1529-1537.
[Li 2010] Li, B.; Hu, Q.; Wang, H.; Man, N.; Ren, H.; Wen, L.; Nukina, N.; Fei, E.; Wang, G. Omi/HtrA2 is a positive regulator of autophagy that facilitates the degradation of mutant proteins involved in neurodegenerative diseases (2010), Cell Death Differ., 17, 1773-1784.
[Liu 2010] Liu, Q.B.; Liu, L.L.; Lu, Y.M.; Tao, R.R.; Huang, J.Y.; Shioda, N.; Moriguchi, S.; Fukunaga, K.; Han, F.; Lou, Y.J. The induction of reactive oxygen species and loss of mitochondrial Omi/HtrA2 is associated with S-nitrosoglutathione-induced apoptosis in human endothelial cells (2010), Toxicol. Appl. Pharmacol., 244, 374-384.
[Park 2011] Park, D.W.; Nam, M.K.; Rhim, H. The serine protease HtrA2 cleaves UCH-L1 and inhibits its hydrolase activity: Implication in the UCH-L1-mediated cell death (2011), Biochem. Biophys. Res. Commun., 415, 24-29.
[Vande Walle 2010] Vande Walle, L.; Wirawan, E.; Lamkanfi, M.; Festjens, N.; Verspurten, J.; Saelens, X.; Vanden Berghe, T.; Vandenabeele, P. The mitochondrial serine protease HtrA2/Omi cleaves RIP1 during apoptosis of Ba/F3 cells induced by growth factor withdrawal (2010), Cell Res., 20, 421-433.
[Chien 2010] Chien, J. WT1 as a substrate of HtrA2: A potential pathway for therapeutic targeting by HtrA proteases (2010), Future Oncol., 6, 1233-1235.
[Sosna 2013] Sosna, J.; Voigt, S.; Mathieu, S.; Kabelitz, D.; Trad, A.; Janssen, O.; Meyer-Schwesinger, C.; Schuetze, S.; Adam, D. The proteases HtrA2/Omi and UCH-L1 regulate TNF-induced necroptosis (2013), Cell Commun. Signal., 11, 76.
[Zurawa-Janicka 2013] Zurawa-Janicka, D.; Jarzab, M.; Polit, A.; Skorko-Glonek, J.; Lesner, A.; Gitlin, A.; Gieldon, A.; Ciarkowski, J.; Glaza, P.; Lubomska, A.; Lipinska, B. Temperature-induced changes of HtrA2(Omi) protease activity and structure (2013), Cell Stress Chaperones, 18, 35-51.
[Singh 2014] Singh, N.; DSouza, A.; Cholleti, A.; Sastry, G.M.; Bose, K. Dual regulatory switch confers tighter control on HtrA2 proteolytic activity (2014), FEBS J., 281, 2456-2470.
[Luo 2012] Luo, F.; Wei, L.; Sun, C.; Chen, X.; Wang, T.; Li, Y.; Liu, Z.; Chen, Z.; Xu, P. HtrA2/Omi is involved in 6-OHDA-induced endoplasmic reticulum stress in SH-SY5Y cells (2012), J. Mol. Neurosci., 47, 120-127.
[Bejugam 2013] Bejugam, P.; Kuppili, R.; Singh, N.; Gadewal, N.; Chaganti, L.; Sastry, G.; Bose, K. Allosteric regulation of serine protease HtrA2 through novel non-canonical substrate binding pocket (2013), PLoS ONE, 8, e55416.
[Suwannaboon 2013] Suwannaboon, R.; Phiwsaiya, K.; Senapin, S.; Khunrae, P.; Rattanarojpong, T. The identification and expression of the full-length HtrA2 gene from Penaeus monodon (black tiger shrimp) (2013), Protein Expr. Purif., 92, 183-189.
[Winkler 2013] Winkler, J.; Rand, M.L.; Schmugge, M.; Speer, O. Omi/HtrA2 and XIAP are components of platelet apoptosis signalling (2013), Thromb. Haemost., 109, 532-539.
[Jarzab 2016] Jarzab, M.; Wenta, T.; Zurawa-Janicka, D.; Polit, A.; Gieldon, A.J.; Wysocka, M.; Glaza, P.; Skorko-Glonek, J.; Ciarkowski, J.; Lesner, A.; Lipinska, B. Intra- and intersubunit changes accompanying thermal activation of the HtrA2(Omi) protease homotrimer (2016), Biochim. Biophys. Acta, 1864, 283-296 .
[Wagh 2018] Wagh, A.R.; Bose, K. Structural basis of inactivation of human counterpart of mouse motor neuron degeneration 2 mutant in serine protease HtrA2 (2018), Biosci. Rep., 38, BSR20181072 .
[Merski 2017] Merski, M.; Moreira, C.; Abreu, R.M.; Ramos, M.J.; Fernandes, P.A.; Martins, L.M.; Pereira, P.J.B.; Macedo-Ribeiro, S. Molecular motion regulates the activity of the mitochondrial serine protease HtrA2 (2017), Cell Death Dis., 8, e3119 .
[Hu 2019] Hu, Y.; Bi, Y.; Yao, D.; Wang, P.; Li, Y. Omi/HtrA2 protease associated cell apoptosis participates in blood-brain barrier dysfunction (2019), Front. Mol. Neurosci., 12, 48 .
[Lucotte 2015] Lucotte, B.; Tajhizi, M.; Alkhatib, D.; Samuelsson, E.; Wiehager, B.; Schedin-Weiss, S.; Sundstrom, E.; Winblad, B.; Tjernberg, L.; Behbahani, H. Stress conditions increase vimentin cleavage by Omi/HtrA2 protease in human primary neurons and differentiated neuroblastoma cells (2015), Mol. Neurobiol., 52, 1077-1092 .
[Glaza 2015] Glaza, P.; Osipiuk, J.; Wenta, T.; Zurawa-Janicka, D.; Jarzab, M.; Lesner, A.; Banecki, B.; Skorko-Glonek, J.; Joachimiak, A.; Lipinska, B. Structural and functional analysis of human HtrA3 protease and its subdomains (2015), PLoS ONE, 10, e0131142 .
[Natu 2024] Natu, K.; Dutta, S.; Bose, K. cFLIP - An interacting partner and a novel substrate for pro-apoptotic serine protease HtrA2 (2024), Biochem. Biophys. Rep., 38, 101682.
[Parui 2022] Parui, A.L.; Singh, N.; Dutta, S.; Bose, K. Role of conserved regulatory loop residues in allosteric propagation of serine protease HtrA2 (2022), Biochem. Biophys. Res. Commun., 594, 63-68.
[Schmelter 2021] Schmelter, C.; Fomo, K.N.; Perumal, N.; Pfeiffer, N.; Grus, F.H. Regulation of the HTRA2 protease activity by an inhibitory antibody-derived peptide ligand and the influence on HTRA2-specific protein interaction networks in retinal tissues (2021), Biomedicines, 9, 1013.
[Hammer 2022] Hammer, L.; Levin-Salomon, V.; Yaeli-Slonim, N.; Weiss, M.; Dekel-Bird, N.P.; Olender, T.; Porat, Z.; Winograd-Katz, S.; Savidor, A.; Levin, Y.; Bialik, S.; Geiger, B.; Kimchi, A. A new function for the serine protease HtrA2 in controlling radiation-induced senescence in cancer cells (2022), Mol. Oncol., 16, 1365-1383.
[Chung 2020] Chung, H.J.; Jamal, M.A.H.M.; Hong, S.T. The function of bacterial HtrA is evolutionally conserved in mammalian HtrA2/Omi (2020), Sci. Rep., 10, 5284.